MNXR174090: UDP-rhamnose:flavonol 3-O-glucoside rhamnosyltransferase

Reaction: UDP + Flavonol-3-O-L-Rham-16-D-Glus = UDP-beta-L-rhamnose + Flavonol-3-O-D-Glucosides
Not balanced or not checked.
Compounds:
- UDP (MNXM1102128; chebi:58223), C9H11N2O12P2, charge -3, SMILES O=C1C=CN([C@@H]2O[C@H](COP(=O)([O-])OP(=O)([O-])[O-])[C@@H](O)[C@H]2O)C(=O)N1
- Flavonol-3-O-L-Rham-16-D-Glus (MNXM512080; seedM:cpd27081), C27H21O12*9, charge 0, SMILES [*]C1=C([*])C([*])=C(C2=C(O[C@@H]3O[C@H](CO[C@@H]4O[C@@H](C)[C@H](O)[C@@H](O)[C@H]4O)[C@@H](O)[C@H](O)[C@H]3O)C(=O)C3=C([*])C([*])=C([*])C([*])=C3O2)C([*])=C1[*]
- UDP-beta-L-rhamnose (MNXM1104675; chebi:83836), C15H22N2O16P2, charge -2, SMILES C[C@@H]1O[C@H](OP(=O)([O-])OP(=O)([O-])OC[C@H]2O[C@@H](N3C=CC(=O)NC3=O)[C@H](O)[C@@H]2O)[C@H](O)[C@H](O)[C@H]1O
- Flavonol-3-O-D-Glucosides (MNXM731828; seedM:cpd27079), C21H15O8*5, charge 0, SMILES [*]C1=CC([*])=C2C(=O)C(O[C@@H]3O[C@H](CO)[C@@H](O)[C@H](O)[C@H]3O)=C(C3=CC([*])=C([*])C([*])=C3)OC2=C1
EC numbers: 2.4.1.159 (flavonol-3-O-glucoside L-rhamnosyltransferase)

The same reaction in each source database:
- ModelSEED rxn17535 (UDP-rhamnose:flavonol 3-O-glucoside rhamnosyltransferase; 2.4.1.159-RXN.c; UDP-L-rhamnose:flavonol-3-O-D-glucoside 6''-O-L-rhamnosyltransferase; flavonol-3-O-glucoside L-rhamnosyltransferase; uridine diphosphorhamnose-flavonol 3-O-glucoside rhamnosyltransferase): UDP-L-rhamnose + Flavonol-3-O-D-Glucosides = UDP + Flavonol-3-O-L-Rham-16-D-Glus
